Organism: Homo sapiens

Regulation collected from pathway and interaction resources:
1. AR (Androgen receptor) regulates transcription of [this gene product] [HTRIdb; PMID 20610535]
2. hsa-miR-1-3p targets the mRNA of [this gene product] [miRecords; PMID 15685193]
3. Binding partners, no direction known: ATF7IP [HPRD, SPIKE; PMID 15231748]; C1orf94 [HuRI, IntAct; PMID 25416956, 32296183]; CDA [HuRI, IntAct; PMID 25416956, 32296183]; DAZAP2 [HuRI, IntAct; PMID 25416956, 32296183]; STAM2 [HuRI, IntAct; PMID 25416956, 32296183]; UPF1 [HPRD, SPIKE; PMID 15231747, 17145710]

Intercellular roles and location: intracellular, transmembrane, transmembrane predicted

Target: PLEKHB2
Identifier: Q96CS7
Protein name: Pleckstrin homology domain-containing family B member 2